Dibenzofuran + Oxygen + NADH + H+ <=> 2,2',3-Trihydroxybiphenyl + NAD+
KEGG reaction R05434

[Equation]
Dibenzofuran + Oxygen + NADH + H+ <=> 2,2',3-Trihydroxybiphenyl + NAD+

[Compounds]
* NAD+ (C00003, C21H28N7O14P2)
* NADH (C00004, C21H29N7O14P2)
* Oxygen (C00007, O2)
* H+ (C00080, H)
* 2,2',3-Trihydroxybiphenyl (C03569, C12H10O3)
* Dibenzofuran (C07729, C12H8O)

[Substrate-product pairs]
* NAD+ / NADH (RC00001)
* 2,2',3-Trihydroxybiphenyl / Dibenzofuran (RC01379)

[Pathways]
* Dioxin degradation (map00621)
* Metabolic pathways (map01100)
* Microbial metabolism in diverse environments (map01120)
* Degradation of aromatic compounds (map01220)

[Enzymes]
* (EC 1.14.12.-)

[Orthologs]
* dibenzofuran dioxygenase subunit alpha (dbfA1, K14599)
* dibenzofuran dioxygenase subunit beta (dbfA2, K14600)
* dibenzofuran dioxygenase subunit alpha (dxnA1, K22715)
* dibenzofuran dioxygenase subunit beta (dxnA2, K22716)

[Comment]
* dibenzofuran 4,4a-dioxygenase

[Cross-references]
* RHEA: 42463
